OptFlux repository model iSR432: Aminosugar Metabolism
Organism: an organism that the file does not name
5 reactions.

1. N-Acetylneuraminate9-phosphatepyruvate-lyase(pyruvate-phosphorylating) (ACNAM9PL), EC 2.5.1.56
   N-Acetyl-D-mannosamine 6-phosphate + H2O + Phosphoenolpyruvate => N-Acetylneuraminate 9-phosphate + Phosphate  (cytosol)

2. chitinase,ptl (CHTNASE1), EC 3.2.1.14
   2 Chtn c + H2O => ctobiose  (cytosol)

3. CMPsialicacidsynthase (CMPSAS), EC 2.7.7.43
   N-Acetylneuraminate + CTP C9H12N3O14P3 => CMP-N-acetylneuraminate + Diphosphate  (cytosol)

4. chitinase (CHTNASE), EC 3.2.1.14
   Chtn c + 2 H2O => 3 N-Acetyl-D-glucosamine  (cytosol)

5. N-acetylglucosamine-6-phosphatedeacetylase (AGDC), EC 3.5.1.25
   N-Acetyl-D-glucosamine 6-phosphate + H2O => Acetate + D-Glucosamine 6-phosphate  (cytosol)